EHEC-host interactome reveals novel targets for the translocated intimin receptor
The EHEC-host interactome reveals novel targets for the translocated intimin receptor. Sonja Blasche, et al. Sci Rep. 2014;4:7531. PMC4269881, F6

(a) TIR and other effectors are highly interconnected with human proteins. Detected, published and detected/published interactions are depicted in black, blue and red, respectively. BAIAP2L1 (not depicted) also interacts with EspFu and TIR and thus plays a homologous role as BAIAP2. (b) EHEC TIR directly targets three calcium binding proteins of the VILIP family. Possible targeted pathways are indicated. (c) IKBKG ( = NEMO) is indirectly targeted by three effector proteins, TIR, EspB and NleB1. In addition, the NF-kB pathway is targeted by several effector proteins such as the metalloprotease NleC. Furthermore, NleH inhibits NF-kB signaling, and NleB1 targets glyceraldehyde 3-phosphate dehydrogenase (GAPDH) while interfering with the signaling cascade through TRAF2. For previously published interactions see .

Possible Homo sapiens genes, matched automatically to the figure's text: ARRB1, BAIAP2, HPCAL4, UBE3A, HPCAL1, NCALD, RHOA, ESR1, CDC42, DTX2, PNP, HMG20A, UBC, IKBKG, SLC34A1, METTL21A, TUBB, TUBA4A, CD14, TLR4, MYD88, IRAK1, IRAK4, TRADD, TRAF2, TRAF5, TRAF6, TAB1, GAPDH, RBCK1, POLR2E
Possible Mus musculus genes, matched automatically to the figure's text: Arrb1, Baiap2, Hpcal4, Ube3a, Hpcal1, Ncald, Rhoa, Esr1, Cdc42, Dtx2, Pnp, Hmg20a, Ubc, Ikbkg, Slc34a1, Mettl21a, Tuba4a, Cd14, Myd88, Irak1, Irak4, Tradd, Traf2, Traf5, Traf6, Tab1, Gapdh, Rbck1, Polr2e, ba, dm
